MNXR206285: reaction in the MetaNetX namespace

Reaction: R total 2 position + 1-octadecanoyl-sn-glycero-3-phosphocholine = Phosphatidylcholine + H2O
Not balanced or not checked.

The same reaction in each source database:
- VMH PCHOLSTE_HSPLA2: Water + Phosphatidylcholine => h + R total 2 position + 1-Stearoylglycerophosphocholine
